Sulfotransferase 1C3 (gene SULT1C3, UniProt Q6IMI6, HMDBP11965, locus 2q12.3); also called ST1C3

Organism: Homo sapiens
EC: 2.8.2.1, 2.8.2.2
Specific function: Sulfotransferase that utilizes 3'-phospho-5'-adenylyl sulfate (PAPS) as sulfonate donor and has low sulphotransferase activity towards various substrates with alcohol groups (in vitro). May catalyze the sulfate conjugation of xenobiotic compounds and endogenous substrates.

Associated metabolites:
Phosphoadenosine phosphosulfate; Adenosine 3',5'-diphosphate

Gene Ontology:
Biological process: sulfur compound metabolic process
Cellular component: cytoplasm
Molecular function: aryl sulfotransferase activity; alcohol sulfotransferase activity